Caption: Hormonal regulation of follicle growth and expulsion. Primordial follicles are regulated by the PI3K/AKT/mTOR signaling pathway to a primary stage of development, followed by the development of sinus follicles by the action of follicle-stimulating hormone (FSH) and local cellular regulators. Eventually, the oocyte matures under the influence of LH, and ovulation occurs.
Paper: Resistant ovary syndrome: Pathogenesis and management strategies. Zhenni Mu, et al. Front Med (Lausanne). 2022;9:1030004. PMC9626816, F1
Pathway figure: Resistant ovary syndrome: Pathogenesis and management strategies
